Reaction class: C1c-C5a:*-*:C1y+C8y+O1a-C1y+C8y+O5a; C1y-C1y:*-*:C1c+C1x+N1y-C5a+C1x+N1y
KEGG reaction class RC02221 (atom-type changes at the reaction centre, the different atoms and the matched atoms)

[Substrate-product pairs]
Quinine / Quinidinone
Cinchonidine / Cinchoninone

[Reactions]
Cinchoninone + NADPH + H+ <=> Cinchonidine + NADP+ (R08561)
Quinidinone + NADPH + H+ <=> Quinine + NADP+ (R08562)

[Pathways]
Biosynthesis of various alkaloids (rn00996)
